Possible Homo sapiens genes, matched automatically to the figure's text: EGF, IGF1R, EGFR

Caption: Metabolic regulation of HIF-1α signaling via mTOR and AMPK in uterine fibroids. This schematic illustrates how nutrient- and energy-sensing pathways regulate HIF-1α abundance independently of oxygen availability in uterine fibroid cells. Estrogen activates estrogen receptor alpha (Erα) and progesterone activates the progesterone receptor (PR). Insulin-like growth factor-1 (IGF-1) binds to the insulin-like growth factor 1 receptor (IGF-1R) and epidermal growth factor (EGF) activates the epidermal growth factor receptor (EGFR). These receptors activate PI3K/AKT/mTORC1, enhancing HIF-1α protein synthesis, while AMPK opposes this process under conditions of energetic stress. In fibroids, sustained mTOR activation favor persistent HIF-1α signaling and downstream transcriptional programs. Created with BioRender
Paper: HIF-1α Signaling in Uterine Fibroids: A Central Integrator of Hypoxic, Hormonal, and Fibrotic Pathways. Sruthi Tatavarthi, et al. Oxygen (Basel). 2026 Jun;6(2). PMC13197049, F4
Pathway figure: Metabolic regulation of HIF-1A signaling via mTOR and AMPK in uterine fibroids
